Reaction: H2O + Bradykinin <-> Arg-Pro + Pro-Gly-Phe-Ser-Pro-Phe-Arg (SABIO-RK)

Homo sapiens: Xaa-Pro aminopeptidase (EC 3.4.11.9), XPNPEP1 (Q9NQW7). Source: Cloning, expression, and characterization of human cytosolic aminopeptidase P: a single manganese(II)-dependent enzyme (PMID 11106490).
  - H2O + Bradykinin => Pro-Gly-Phe-Ser-Pro-Phe-Arg + Arg-Pro; tissue pancreatic adenocarcinoma cell; cofactor Mn2+; recombinant; pH 8.2, 37 °C; kcat 4.48 s^-1, Km(Bradykinin) 0.0001006 M, concentration(unknown compound) 0.001 mg/ml
Homo sapiens: Xaa-Pro aminopeptidase (EC 3.4.11.9), XPNPEP1 (Q9NQW7). Source: Structure of human cytosolic X-prolyl aminopeptidase: a double Mn(II)-dependent dimeric enzyme with a novel three-domain subunit (PMID 18515364).
  - H2O + Bradykinin => Pro-Gly-Phe-Ser-Pro-Phe-Arg + Arg-Pro; cofactor Mn2+; recombinant; pH 8, 37 °C; Km(Bradykinin) 7.8e-05 ± 9e-06 M, concentration(unknown compound) 0.01 mg/ml, concentration(Bradykinin) 1e-05 to 0.0001 M, kcat 3.8 s^-1